Taurine degradation via aerobic pathway in Escherichia coli (strain K12)

Class: Organosulfur degradation

Sub-pathway: aminoacetaldehyde and sulfite from taurine
Step 1 of 1: Alpha-ketoglutarate-dependent taurine dioxygenase, gene tauD (b0368), UniProt P37610, EC 1.14.11.17
  taurine + 2-oxoglutarate + O2 => aminoacetaldehyde + sulfite + succinate + CO2 + H(+) [RHEA:15909] PMID:11955067, PMID:12741810, PMID:9287300, PMID:8808933
  Cofactors: Fe(2+)
  Regulation: Activated by ascorbate and inhibited by divalent metal ions such as zinc, copper and cobalt.
  Evidence for the pathway: experimental (PMID:8808933)
